Krit1 (MGI:MGI:1930618)
GO-CAM causal activity model. Organism: Mus musculus.

Annotated activities:
- Krit1 has GTPase regulator activity [author statement supported by traceable reference: PMID 11161805]
- Krit1 acts causally upstream of or within positive regulation of protein binding [direct assay: PMID 19151727]
- Krit1 has protein binding; input Ccm2l [physical interaction: PMID 22898778]
- Krit1 has protein binding [physical interaction: PMID 19151727]
- Krit1 has protein binding; input Ivns1abp [physical interaction: PMID 22970292]
- Krit1 has protein binding; input Ccm2 [physical interaction: PMID 22898778]
Other statements:
- Krit1 (located in cytoplasm) [direct assay: PMID 22970292]
- Krit1 (part of protein-containing complex) [direct assay: PMID 19151727]